# IREB2 (iron responsive element binding protein 2)

Organism: Homo sapiens
Source: PhosphoSitePlus regulatory sites

Modified sites with a known effect (1):
- S157 phosphorylation: LQKAGKLsPLKVQPK | function: molecular association, regulation | process: translation, altered | other binding: RNA (disrupted) | note: regulates the iron-independent synthesis of ferritin | PMID 18574241

Protein type: RNA-binding; Translation
UniProt: P48200
